Summary diagram illustrates a hypothesis for how ZSTK474 exerts its effects on ischemic reperfusion injury
Class I PI3K inhibitor ZSTK474 mediates a shift in microglial/macrophage phenotype and inhibits inflammatory response in mice with cerebral ischemia/reperfusion injury. Po Wang, et al. J Neuroinflammation. 2016;13(1):192. PMC4994222, Fig. 6

Summary diagram illustrates a hypothesis for how ZSTK474 exerts its effects on ischemic reperfusion injury. Administration of ZSTK474 after cerebral ischemic reperfusion injury decreases the number of microglia/macrophages and shifts their phenotype toward the more restorative state. This treatment reduces the level of pro-inflammatory cytokines and enhances the level of anti-inflammatory cytokines secreted. ZSTK474, a member of a specific class of IPI3K inhibitors, inhibits the phosphorylation of AKT to downregulate downstream mediators. The beneficial effects of ZSTK474 that we observed may result from inhibition of the mTORC1 pathway, which is an important downstream mediator of AKT-adjusted cell growth and translation

Text mining of the figure suggests these Homo sapiens genes: AKT1, TNF, AKT2, IL10, TGFB2, AKT3, IL18, RPTOR, TGFB1, MTOR, SART3, TGFB3, MAPKAP1, RICTOR, MLST8
